EC 2.4.1.291: N-acetylgalactosamine-N,N'-diacetylbacillosaminyl-diphospho-undecaprenol 4-alpha-N-acetylgalactosaminyltransferase

Class: Transferases (EC 2.-.-.-) > Glycosyltransferases (EC 2.4.-.-) > Hexosyltransferases (EC 2.4.1.-)
Reaction catalysed:
- N-acetyl-alpha-D-galactosaminyl-(1->3)-N,N'-diacetyl-alpha-D-bacillosaminyl-tri-trans,hepta-cis-undecaprenyl diphosphate + UDP-N-acetyl-alpha-D-galactosamine = N-acetyl-alpha-D-galactosaminyl-(1->4)-N-acetyl-alpha-D-galactosaminyl-(1->3)-N,N'-diacetyl-alpha-D-bacillosaminyl-tri-trans,heptacis-undecaprenyl diphosphate + UDP + H(+)
Rhea reactions: N-acetyl-alpha-D-galactosaminyl-(1->3)-N,N'-diacetyl-alpha-D-bacillosaminyl-tri-trans,hepta-cis-undecaprenyl diphosphate + UDP-N-acetyl-alpha-D-galactosamine = N-acetyl-alpha-D-galactosaminyl-(1->4)-N-acetyl-alpha-D-galactosaminyl-(1->3)-N,N'-diacetyl-alpha-D-bacillosaminyl-tri-trans,heptacis-undecaprenyl diphosphate + UDP + H(+) (RHEA:34543)
Comments:
- Isolated from Campylobacter jejuni.
- Part of a bacterial N-linked glycosylation pathway.
Pathways recorded on its proteins:
- Protein modification; protein glycosylation (1)

Swiss-Prot proteins (1 in 1 organisms):
- Campylobacter jejuni subsp. jejuni serotype O:2 (strain ATCC 700819 / NCTC 11168): pglJ (Q0P9C7)
